Regulon: Phr regulon
Organism: Candidatus Methanoregula boonei 6A8
Source: RegPrecise 3
Regulator type: Transcription factor
Regulation mode: repressor
Size: 8 genes in 2 operons
Method: comparative genomics reconstruction; positions are relative to the first gene's start codon
Biological process: Heat shock response
Regulator family: ArsR
Regulator locus tag: Mboo_1711
Regulog: Phr - Methanomicrobiales

Regulated operons:
Operon Mboo_1603-clpB-grpE-dnaK-dnaJ-hsp20-1
  Sites: CGCACTAAAACATTGTTAGTTAT at -167 (score 4.3); CAGACTAACTAATGGTTAATCCT at -43 (score 4.9)
  Mboo_1603: Hypothetical protein
  clpB (Mboo_1604): ATPase AAA-2 domain protein
  grpE (Mboo_1605): Heat shock protein GrpE
  dnaK (Mboo_1606): Chaperone protein DnaK
  dnaJ (Mboo_1607): Chaperone protein DnaJ
  hsp20-1 (Mboo_1608): Small heat shock protein 20
Operon phr-hsp20-2
  Site: AACACTAACATAAAGTAAACATG at -20 (score 5.4)
  phr (Mboo_1711): Heat shock response regulator Phr, ArsR family
  hsp20-2 (Mboo_1710): Small heat shock protein 20
